chromatin assembly factor 1 subunit A
KEGG ortholog K10750
Symbol: CHAF1A

## Functional classification
* KEGG Orthology (KO) > Brite Hierarchies > Protein families: genetic information processing > Chromosome and associated proteins
* Chromosome and associated proteins > Eukaryotic type > Nucleosome assembly factors > Histone chaperones > CAF-1

## Genes in model organisms
* Homo sapiens (human): CHAF1A
* Mus musculus (house mouse): Chaf1a
* Drosophila melanogaster (fruit fly): Caf1-180
* Caenorhabditis elegans (nematode): chaf-1
* Saccharomyces cerevisiae (budding yeast): RLF2
* Arabidopsis thaliana (thale cress): FAS1
* Rattus norvegicus (rat): Chaf1a
* Danio rerio (zebrafish): chaf1a
* Schizosaccharomyces pombe (fission yeast): pcf1
* Oryza sativa japonica (Japanese rice): 107276899, 4324973

## References
* Takami Y et al. Essential role of chromatin assembly factor-1-mediated rapid nucleosome assembly for DNA replication and cell division in vertebrate cells. Mol Biol Cell 18:129-41 (2007) doi:10.1091/mbc.E06-05-0426
* Enomoto S et al. RLF2, a subunit of yeast chromatin assembly factor-I, is required for telomeric chromatin function in vivo. Genes Dev 11:358-70 (1997) PMID:9030688
